Organism: Escherichia coli str. K-12 substr. MG1655
Source: RegPrecise 3
Regulator type: Transcription factor
Regulation mode: repressor
Size: 6 genes in 3 operons
Method: comparative genomics reconstruction; positions are relative to the first gene's start codon

Regulated operons:
Operon bioA
  Site: TTGTAAACC-(16)-GGTTTACAA at -41 (score 9.4)
  bioA (b0774): Adenosylmethionine-8-amino-7-oxononanoate aminotransferase (EC 2.6.1.62)
Operon bioB-bioF-bioC-bioD
  Site: TTGTAAACC-(16)-GGTTTACAA at -79 (score 9.4)
  bioB (b0775): Biotin synthase (EC 2.8.1.6)
  bioF (b0776): 8-amino-7-oxononanoate synthase (EC 2.3.1.47)
  bioC (b0777): Biotin synthesis protein bioC
  bioD (b0778): Dethiobiotin synthetase (EC 6.3.3.3)
Operon yigM
  Site: TCGTAATCG-(14)-AGTTGTCAA at -81 (score 6.1)
  yigM (b3827): Predicted biotin transporter YigM

Regulon: BirA regulon
Biological process: Biotin biosynthesis
Effector: Biotin
Regulator family: BirA
Regulator locus tag: b3973
Regulog: BirA - Enterobacteriales
